PIK3C2G: pathway-derived functional interactions
Reactome functional interaction network. Organism: Homo sapiens.

PIK3C2G acts on [activation] HRAS, JAK2, RAC1.
PIK3C2G is acted on by [activation] CCR3, GNAI1, GNAS, GNGT1, S1PR1.
PIK3C2G is functionally linked, without direction, to [same reaction] CCL11.